Pathway: UMP biosynthesis via salvage pathway
Organism: Neisseria meningitidis serogroup A / serotype 4A (strain DSM 15465 / Z2491)

Class: Pyrimidine metabolism

Sub-pathway: UMP from uracil
Step 1 of 1: Uracil phosphoribosyltransferase, gene upp (NMA0985), UniProt Q9JV58, EC 2.4.2.9
  UMP + diphosphate = 5-phospho-alpha-D-ribose 1-diphosphate + uracil [RHEA:13017]
  Cofactors: Mg(2+)
  Regulation: Allosterically activated by GTP.
  Function: Catalyzes the conversion of uracil and 5-phospho-alpha-D-ribose 1-diphosphate (PRPP) to UMP and diphosphate.
  Evidence for the pathway: by sequence model
